UMP biosynthesis via de novo pathway in Buchnera aphidicola subsp. Acyrthosiphon pisum (strain APS) (Acyrthosiphon pisum symbiotic bacterium)

Class: Pyrimidine metabolism

Sub-pathway: (S)-dihydroorotate from bicarbonate
Step 1 of 3: Carbamoyl phosphate synthase small chain, gene carA (BU145), UniProt P57245, EC 6.3.5.5
  hydrogencarbonate + L-glutamine + 2 ATP + H2O = carbamoyl phosphate + L-glutamate + 2 ADP + phosphate + 2 H(+) [RHEA:18633]
  L-glutamine + H2O = L-glutamate + NH4(+) [RHEA:15889]
  Evidence for the pathway: by sequence model
Step 1 of 3: Carbamoyl phosphate synthase large chain, gene carB (BU144), UniProt P57244, EC 6.3.4.16, 6.3.5.5
  hydrogencarbonate + L-glutamine + 2 ATP + H2O = carbamoyl phosphate + L-glutamate + 2 ADP + phosphate + 2 H(+) [RHEA:18633]
  hydrogencarbonate + NH4(+) + 2 ATP = carbamoyl phosphate + 2 ADP + phosphate + 2 H(+) [RHEA:18029]
  Cofactors: Mg(2+), Mn(2+)
  Function: Large subunit of the glutamine-dependent carbamoyl phosphate synthetase (CPSase). CPSase catalyzes the formation of carbamoyl phosphate from the ammonia moiety of glutamine, carbonate, and phosphate donated by ATP, constituting the first step of 2 biosynthetic pathways, one leading to arginine and/or urea and the other to pyrimidine nucleotides. The large subunit (synthetase) binds the substrates ammonia (free or transferred from glutamine from the small subunit), hydrogencarbonate and ATP and carries out an ATP-coupled ligase reaction, activating hydrogencarbonate by forming carboxy phosphate which reacts with ammonia to form carbamoyl phosphate.
  Evidence for the pathway: by sequence model
Step 2 of 3: Aspartate carbamoyltransferase catalytic subunit, gene pyrB (BU369), UniProt P57450, EC 2.1.3.2
  carbamoyl phosphate + L-aspartate = N-carbamoyl-L-aspartate + phosphate + H(+) [RHEA:20013]
  Evidence for the pathway: by sequence model
Step 3 of 3: Dihydroorotase, gene pyrC (BU334), UniProt P57416, EC 3.5.2.3
  (S)-dihydroorotate + H2O = N-carbamoyl-L-aspartate + H(+) [RHEA:24296]
  Cofactors: Zn(2+)
  Evidence for the pathway: by sequence model

Sub-pathway: orotate from (S)-dihydroorotate (quinone route)
Step 1 of 1: Dihydroorotate dehydrogenase (quinone), gene pyrD (BU362), UniProt P57443, EC 1.3.5.2
  (S)-dihydroorotate + a quinone = orotate + a quinol [RHEA:30187]
  Cofactors: FMN
  Location: Cell membrane; Peripheral membrane protein
  Function: Catalyzes the conversion of dihydroorotate to orotate with quinone as electron acceptor.

Sub-pathway: UMP from orotate
Step 1 of 2: Orotate phosphoribosyltransferase, gene pyrE (BU559), UniProt P57622, EC 2.4.2.10
  orotidine 5'-phosphate + diphosphate = orotate + 5-phospho-alpha-D-ribose 1-diphosphate [RHEA:10380]
  Cofactors: Mg(2+)
  Function: Catalyzes the transfer of a ribosyl phosphate group from 5-phosphoribose 1-diphosphate to orotate, leading to the formation of orotidine monophosphate (OMP).
  Evidence for the pathway: by sequence model
Step 2 of 2: Orotidine 5'-phosphate decarboxylase, gene pyrF (BU270), UniProt P57358, EC 4.1.1.23
  orotidine 5'-phosphate + H(+) = UMP + CO2 [RHEA:11596]
  Function: Catalyzes the decarboxylation of orotidine 5'-monophosphate (OMP) to uridine 5'-monophosphate (UMP).
  Evidence for the pathway: by sequence model
